A biochemical reaction

## Equation
Acetyl-CoA + Putrescine <=> CoA + N-Acetylputrescine

## Compounds
- CoA (C00010, C21H36N7O16P3S)
- Acetyl-CoA (C00024, C23H38N7O17P3S)
- Putrescine (C00134, C4H12N2)
- N-Acetylputrescine (C02714, C6H14N2O)

## Substrate-product pairs
- CoA / Acetyl-CoA (RC00004)
- Putrescine / N-Acetylputrescine (RC00096)

## Pathways
- Arginine and proline metabolism (map00330)
- Metabolic pathways (map01100)

## Modules
- GABA biosynthesis, eukaryotes, putrescine => GABA (M00135)

This reaction is acetyl-CoA:putrescine N-acetyltransferase.
KEGG reaction R01154

## Enzymes
- diamine N-acetyltransferase (EC 2.3.1.57)

## Orthologs
- diamine N-acetyltransferase (speG, SAT, K00657): human SAT2, SAT1; E. coli speG

## Cross-references
- RHEA: 25184
